Reaction: (5Z,8Z,11Z,14Z)-eicosatetraenoate (MNXM1107770) + a reduced two electron carrier (MNXM36) + O2 (MNXM735438) = (5Z,8Z,11Z,14Z,17Z)-eicosapentaenoate (MNXM727959) + Acceptor (MNXM8975) + 2 H2O (WATER)
Not balanced or not checked.
Compounds:
- (5Z,8Z,11Z,14Z)-eicosatetraenoate (MNXM1107770; chebi:32395), C20H31O2, charge -1, SMILES CCCCC/C=C\C/C=C\C/C=C\C/C=C\CCCC(=O)[O-]
- a reduced two electron carrier (MNXM36; metacycM:Donor-H2), H4*, charge 0, SMILES [H][*]([H])([H])[H]
- O2 (MNXM735438; chebi:15379), O2, charge 0, SMILES O=O
- (5Z,8Z,11Z,14Z,17Z)-eicosapentaenoate (MNXM727959; chebi:58562), C20H29O2, charge -1, SMILES CC/C=C\C/C=C\C/C=C\C/C=C\C/C=C\CCCC(=O)[O-]
- Acceptor (MNXM8975; keggC:C00028)
- H2O (WATER; mnx:WATER), H2O, charge 0, SMILES [H]O[H]

The same reaction in each source database:
- ModelSEED: O2 + Arachidonate + Donor-H2 = 2 H2O + Eicosapentaenoic acid + Acceptor

Names: RXN-12755.c

Source identifiers: ModelSEED rxn23158
MetaNetX MNXR176493
